IKBKB
Type: protein
Organism: Homo sapiens
Identifier: O14920
Protein name: Inhibitor of nuclear factor kappa-B kinase subunit beta

Targets:
IKBKB is a component of IKK-complex (complex). PMID 20300203
IKBKB up-regulates the activity of ASB8 by phosphorylation at Ser31. PMID 31009856
IKBKB up-regulates the activity of BCL10 by phosphorylation at Ser138, Ser144, Ser141, Ser136, Ser134. PMID 16818229
IKBKB up-regulates the activity of BCL3 by phosphorylation at Ser122, Ser454. PMID 28689659
IKBKB up-regulates the activity of CYLD by phosphorylation at Ser422, Ser441. PMID 24614225
IKBKB up-regulates DOK1 by phosphorylation at Ser443, Ser439, Ser450, Ser446. PMID 15574499
IKBKB up-regulates the activity of GLI1 by phosphorylation. PMID 26603838
IKBKB up-regulates the activity of IRF5 by phosphorylation at Ser446. PMID 25326420
IKBKB up-regulates the activity of NCOA3 by phosphorylation. PMID 11971985
IKBKB up-regulates the activity of RBFOX2 by phosphorylation. PMID 20686657
IKBKB up-regulates the activity of REL by phosphorylation. PMID 19110719
IKBKB up-regulates the activity of RELA by phosphorylation at Ser468, Ser536; target in NfKb-p65/p50. PMID 16046471, PMID 15489227
IKBKB up-regulates the activity of RPS3 by phosphorylation at Ser209. PMID 21399639
IKBKB up-regulates the activity of TMIGD2 by phosphorylation at Ser220. PMID 32978258
IKBKB up-regulates the activity of TP53 by phosphorylation at Ser392. PMID 30478303
IKBKB down-regulates BAD by phosphorylation; acting in IKK-complex. PMID 23332762
IKBKB down-regulates the quantity of BCL2L1 by phosphorylation. PMID 19488402
IKBKB down-regulates CDKN2A by phosphorylation at Ser8. PMID 20152798
IKBKB down-regulates the activity of COPS5 by phosphorylation at Ser201, Thr205. PMID 31950832
IKBKB down-regulates the activity of CYLD by phosphorylation at Ser418, Ser439, Ser432, Ser444, Ser436. PMID 15870263, PMID 24614225
IKBKB down-regulates FOXO (protein family) by phosphorylation at Ser644. PMID 19188143, PMID 15084260
IKBKB down-regulates FOXO3 by phosphorylation at Ser644. PMID 15084260, PMID 19188143
IKBKB down-regulates the activity of IKBKB by phosphorylation at Ser695, Ser682, Ser705, Ser679, Ser697, Ser740, Ser692, Ser670, Ser689, Ser672, Ser675, Ser756, Ser750, Ser733; acting in IKK-complex; target in IKK-complex. PMID 10195894
IKBKB down-regulates the activity of IKBKG by phosphorylation at Ser85, Ser68; acting in IKK-complex; target in IKK-complex. PMID 17977820
IKBKB down-regulates the activity of IRS1 by phosphorylation at Ser531, Ser345, Ser307, Ser527, Ser270, Ser274, Ser341, Ser268, Ser272, Ser312. PMID 12351658
IKBKB destabilizes NFKB1 by phosphorylation at Ser923, Ser932, Ser927; target in NfKb-p65/p50. PMID 10469655
IKBKB down-regulates the activity of NFKB1 by phosphorylation at Ser927, Ser932, Ser923; target in NfKb-p65/p50. PMID 11158290
IKBKB down-regulates the activity of NFKBIA by phosphorylation; acting in IKK-complex. PMID 21232017
IKBKB destabilizes NFKBIA by phosphorylation at Ser32, Ser36. PMID 11815618
IKBKB down-regulates NFKBIB by phosphorylation. PMID 9346241
IKBKB down-regulates NfKb-p65/p50 (complex) by phosphorylation. PMID 11158290, PMID 10469655
IKBKB down-regulates the activity of PFKFB3 by phosphorylation at Ser269. PMID 27585591
IKBKB destabilizes RAPGEF2 by phosphorylation. PMID 24290981
IKBKB destabilizes TARDBP by phosphorylation at Ser92, Thr8. PMID 38197897
IKBKB down-regulates the activity of TRIM23 by phosphorylation. PMID 19716809
IKBKB down-regulates TSC1 by phosphorylation at Ser487, Ser511. PMID 19188143, PMID 17693255
IKBKB down-regulates the activity of TWIST1 by phosphorylation at Thr121, Ser123. PMID 23375009
IKBKB down-regulates YWHAB by phosphorylation at Ser132. PMID 16024783
IKBKB acts, with unknown effect, on IKBKG by phosphorylation at Ser31, Ser43, Ser376; acting in IKK-complex; target in IKK-complex. PMID 12657630, PMID 17977820
IKBKB acts, with unknown effect, on NfKb-p65/p50 (complex) by phosphorylation. PMID 15489227, PMID 16046471
IKBKB increases the expression of HES1 by transcriptional regulation (indirect). PMID 22056382
IKBKB represses the expression of COMT by transcriptional regulation (indirect). PMID 19291302